Ccdc115 (MGI:MGI:1916918)
Organism: Mus musculus
Type: Gene Ontology causal activity model

Other statements:
- Vma22 (located in lysosome) [direct assay: PMID 16378758]